Pathway figure: Proposed functional roles of HSPGs and heparanase during LPS-mediated TLR4 activation
Paper: Heparan Sulfate Proteoglycans as Relays of Neuroinflammation. Paul O’Callaghan, et al. J Histochem Cytochem. 2018 Apr;66(4):305-319. PMC5958378, Figure 3
Automatic matches of the figure's words to Homo sapiens gene names (unchecked): LY96, IL1A, IL1B, REL, IRF6, NFKB2, TLR4, RELA, SDC2, TNF, NFKB1, RELB

Caption: Proposed functional roles of HSPGs and heparanase during LPS-mediated TLR4 activation. (A) HS chains connected to core proteins in the ECM exert an inhibitory effect on TLR4 activation by LPS, potentially through direct contact with the receptor or alternatively by binding TLR4 inhibitors (left panel). In combination with an inflammatory insult, protease and heparanase expression increases, and remodels the ECM such that both the HSPG core protein and its HS chains are fragmented, which releases its inhibition on TLR4 and permits its activation by LPS (right panel). (B) HSPGs on the surface of murine peritoneal macrophages impair the TLR4 response to LPS (left panel), heparanase treatment releases this HS-dependent inhibition and increases sensitization to LPS as evidenced by an increase in TNFα release (right panel). (C). Heparanase, acting independently of its ability to fragment HS, can activate the NFκB pathway in a manner that is likely dependent on TLR4 at the surface of macrophages. (D). Microglial HSPGs facilitate the CD14-dependent activation of TLR4 in response to LPS, promoting the release of IL1β and TNFα (left panel), transgenic heparanase overexpression fragments microglial HS and impairs the inflammatory response to LPS (right panel). This model is adapted from O’Callaghan et al. Abbreviations: HSPGs, heparan sulfate proteoglycans; LPS, lipopolysaccharide; TLR4, toll-like receptor 4; HS, heparan sulfate; ECM, extracellular matrix; TNFα, tumor necrosis factor α; NFκB, nuclear factor kappa-light-chain-enhancer of activated B cells; IL1β, interleukin-1β.
